Photosynthesis in Vicia faba (Broad bean) (Faba vulgaris)

Class: Energy metabolism

Member: Ferredoxin--NADP reductase, chloroplastic, gene PETH, UniProt P41346, EC 1.18.1.2
  2 reduced [2Fe-2S]-[ferredoxin] + NADP(+) + H(+) = 2 oxidized [2Fe-2S]-[ferredoxin] + NADPH [RHEA:20125]
  Cofactors: FAD
  Location: Plastid, chloroplast stroma. Plastid, chloroplast thylakoid membrane; Peripheral membrane protein; Stromal side
  Function: May play a key role in regulating the relative amounts of cyclic and non-cyclic electron flow to meet the demands of the plant for ATP and reducing power.
